MNXR132934: dopamine beta-monooxygenase

Reaction: N-(4-Methoxyphenyl)-N'-hydroxyguanidine (MNXM168400) + tyramine (MNXM603) + O2 (MNXM735438) = N-(4-Methoxyphenyl)-N'-nitrosoimine (MNXM168401) + (R)-octopamine (MNXM3679) + H2O (WATER)
Not balanced or not checked.
Compounds:
- N-(4-Methoxyphenyl)-N'-hydroxyguanidine (MNXM168400; sabiorkM:20767), C8H11N3O2, charge 0, SMILES COC1=CC=C(NC(=N)NO)C=C1
- tyramine (MNXM603; chebi:327995), C8H12NO, charge 1, SMILES [NH3+]CCC1=CC=C(O)C=C1
- O2 (MNXM735438; chebi:15379), O2, charge 0, SMILES O=O
- N-(4-Methoxyphenyl)-N'-nitrosoimine (MNXM168401; sabiorkM:20768)
- (R)-octopamine (MNXM3679; chebi:141486), C8H12NO2, charge 1, SMILES [NH3+]C[C@H](O)C1=CC=C(O)C=C1
- H2O (WATER; mnx:WATER), H2O, charge 0, SMILES [H]O[H]
EC numbers: 1.14.17.1 (dopamine beta-monooxygenase)

The same reaction in each source database:
- SABIO-RK 6768: O2 + Tyramine + N-(4-Methoxyphenyl)-N'-hydroxyguanidine = H2O + 1-(4-Hydroxyphenyl)-2-aminoethanol + N-(4-Methoxyphenyl)-N'-nitrosoimine
